A human disease entry

This disease is Diabetic cardiomyopathy.
KEGG disease H02498
Category: Cardiovascular disease; Endocrine and metabolic disease

Diabetic cardiomyopathy has been defined as left ventricular dysfunction that occurs among patients with diabetes mellitus independent of a recognized cause such as coronary artery disease or hypertension. The pathogenesis of diabetic cardiomyopathy broadly involves hyperglycemia, increased circulating fatty acids, and insulin resistance contributing to reactive oxygen species (ROS) generation, mitochondrial dysfunction, impaired calcium metabolism, Renin-Angiotensin System (RAS) activation, and altered substrate metabolism. These effects result in cardiac fibrosis, hypertrophy, cardiomyocyte death, contractile dysfunction, endothelial cell damage and eventually heart failure. In the process of cardiac fibrosis, cardiac fibroblasts are the final effector cell.

Disease pathway maps
Diabetic cardiomyopathy (hsa05415)

Classification
Human diseases in ICD-11 classification > 11 Diseases of the circulatory system > Diseases of the myocardium or cardiac chambers > BC43  Cardiomyopathy

Cross-references
ICD-11: BC43.7
MeSH: D058065

References
Varma U et al. Molecular mechanisms of cardiac pathology in diabetes - Experimental insights. Biochim Biophys Acta Mol Basis Dis 1864:1949-1959 (2018) doi:10.1016/j.bbadis.2017.10.035
Jia G et al. Insulin resistance and hyperinsulinaemia in diabetic cardiomyopathy. Nat Rev Endocrinol 12:144-53 (2016) doi:10.1038/nrendo.2015.216
Joshi M et al. Conundrum of pathogenesis of diabetic cardiomyopathy: role of vascular endothelial dysfunction, reactive oxygen species, and mitochondria. Mol Cell Biochem 386:233-49 (2014) doi:10.1007/s11010-013-1861-x
Palomer X et al. Emerging Actors in Diabetic Cardiomyopathy: Heartbreaker Biomarkers or Therapeutic Targets? Trends Pharmacol Sci 39:452-467 (2018) doi:10.1016/j.tips.2018.02.010
Levick SP and Widiapradja A. The Diabetic Cardiac Fibroblast: Mechanisms Underlying Phenotype and Function. Int J Mol Sci 21:E970 (2020) doi:10.3390/ijms21030970
